MNXR194603: reaction in the MetaNetX namespace

Reaction: 2 Fe(II)-[cytochrome b5] + a 1-acyl-2-(9Z)-octadecenoyl-sn-glycero-3-phosphocholine + O2 = 2 Fe(III)-[cytochrome b5] + 1-acyl-2-(9Z,12Z)-octadecadienoyl-sn-glycero-3-phosphocholine + 2 H2O
Not balanced or not checked.
Compounds:
- Fe(II)-[cytochrome b5] (MNXM1090125; rheaG:10438)
- a 1-acyl-2-(9Z)-octadecenoyl-sn-glycero-3-phosphocholine (MNXM732551; chebi:58293), C27H51NO8P*, charge 0, SMILES [*]C(=O)OC[C@H](COP(=O)([O-])OCC[N+](C)(C)C)OC(=O)CCCCCCC/C=C\CCCCCCCC
- O2 (MNXM735438; chebi:15379), O2, charge 0, SMILES O=O
- Fe(III)-[cytochrome b5] (MNXM1090126; rheaG:10439)
- 1-acyl-2-(9Z,12Z)-octadecadienoyl-sn-glycero-3-phosphocholine (MNXM4227; chebi:60000), C27H49NO8P*, charge 0, SMILES [*]C(=O)OC[C@H](COP(=O)([O-])OCC[N+](C)(C)C)OC(=O)CCCCCCC/C=C\C/C=C\CCCCC
- H2O (WATER; mnx:WATER), H2O, charge 0, SMILES [H]O[H]

The same reaction in each source database:
- Rhea 66456: a 1-acyl-2-(9Z)-octadecenoyl-sn-glycero-3-phosphocholine + 2 Fe(II)-[cytochrome b5] + O2 + 2 H(+) = 1-acyl-2-(9Z,12Z)-octadecadienoyl-sn-glycero-3-phosphocholine + 2 Fe(III)-[cytochrome b5] + 2 H2O
